EC 1.4.3.4: monoamine oxidase (BRENDA) (part 29 of 32)

Application (continued):
- medicine (the enzyme is a possible target for therapeutic aproaches for obesity and insulin-resistant states); Mus musculus [Carpene 2006]
- medicine (the enzyme is a target for anti-depression drug design); Rattus norvegicus [Ma 2004b]
- medicine (the enzyme is a target for antidepressant and neuroprotective drugs); Homo sapiens [Herraiz 2006]
- medicine (the enzyme is a valuable target for many neurological disorders); Homo sapiens [Binda 2004a]
- medicine (the fibroblast growth factor 20 (FGF20) and monoamine oxidase B (MAOB) genes are associated with Parkinson Disease risk. Variants in FGF20 and MAOB show evidence of statistical interactions, which emphasizes the importance of considering them jointly in genetic analysis of Parkinson Disease); Homo sapiens [Gao 2008]
- medicine (the in vivo MAO-B inhibiting effect of lamotrigine might contribute in part to its antidepressant activity); Homo sapiens [Muck-Seler 2008]
- medicine (the monoamine oxidase B inhibitor N-propargyl-l(R)-aminoindan (i.e. rasagiline) is well tolerated and effective in the treatment of early Parkinson's disease and as adjunctive treatment in levodopa-treated patients with Parkinson's disease experiencing motor fluctuations); Homo sapiens [Chen 2007]
- medicine (the monoamine oxidase inhibitor rasagiline may provide a much lower risk of serotonin syndrome than the monoamine oxidase inhibitor selegiline in parkinsonian patients treated with an serotonin reuptake inhibitor); Rattus norvegicus [Speiser 2008]
- medicine (theoretical and experimental support for the notion that cigarette smokeinduced inhibition of MAO in the fetal brain, particularly when it occurs in combination with polymorphisms in the MAOA gene that lead to lower enzyme concentration in the brain, may result in brain morphologic and functional changes that enhance the risk of irritability, poor self-control and aggression in the offspring); Homo sapiens [Baler 2008]
- medicine (tobacco smoke contains monoamine oxidase inhibitors. Gestational nicotine and monoamine oxidase inhibitors both influence brain development); Rattus norvegicus [Franke 2007]
- medicine (when combined with exposure to early traumatic life events, low MAOA activity is a significant risk factor for aggressive behavior during adulthood); Homo sapiens [Frazzetto 2007]
- synthesis (monoamine oxidase (MAO-N) is a synthetic tool for the enantioselective synthesis of chiral amines); Aspergillus niger [Herter 2018]
- synthesis (the enzyme is used to successfully identify the alkaloid (+/-)-crispine A as a target for chemo-enzymatic deracemisation yielding the biologically active (R)-enantiomer in 97% enantiomeric excess); Aspergillus niger [Bailey 2007]
- synthesis (when deracemizing 1,2,3,4-tetrahydro-1-methylisoquinoline on a preparative scale, the MAO-N variant W230R/W430C/C214L allows access to the (S)-enantiomer. It also shows good activity in the preparation of (S)-1,2,3,4-tetrahydro-1-ethylisoquinoline and (S)-1,2,3,4-tetrahydro-1-isopropylisoquinoline on a preparative scale); Aspergillus niger [Li 2017]

Names used:
- MAO is a novel type of disulfide oxidoreductase; Homo sapiens [Nandigama 2001]
- MAO-A and MAO-B are 2 different isoenzymic forms which differ in substrate specificity, distribution among tissues and their structures; Rattus norvegicus, Homo sapiens, Sus scrofa [Houslay 1974, Weyler 1985, Inagaki 1986, Youdim 1987]
- isoforms differ in inhibitor sensitivity; Homo sapiens, Sus scrofa, Rattus norvegicus [Weyler 1985, Inagaki 1986, Balsa 1989, Youdim 1987]
- the N-terminal region of the two isoenzymes is not involved in the different specificity of the two isoenzymes for substrates and inhibitors; Homo sapiens [Gottowik 1993]
- amine-oxygen oxidoreductase; Rattus norvegicus [Pisani 2013]
- C-MAO; Cyprinus carpio [Sugimoto 2010]
- MAO; Homo sapiens, Rattus norvegicus, Danio rerio, Poecilia reticulata, Neogale vison, Todarodes pacificus, Avena sativa, Narcissus tazetta, Rana temporaria, Pelophylax ridibundus, Coregonus lavaretus ludoga, Pusa hispida ladogensis, Lampetra fluviatilis, Huso huso, Acipenser gueldenstaedtii, Acipenser persicus, Acipenser stellatus, Katsuwonus pelamis, Oncorhynchus keta, Aspergillus niger [Palaska 2008, Ke 2008, Dunkel 2008, Akkermann 2008, Leonetti 2007, MacKenzie 2008a, Carpene 2007, Carpene 2008, Senatori 2009, Sallinen 2009, Iagodina 2008, Yagodina 2009, Ke 2009, Prins 2010, Herraiz 2010, BRENDA reference 712076, Zhang 2012, Cui 2013, Aldeco 2011, Yagodina 2010, Basova 2011, Basova 2013a, Yagodina 2013a, Sergutina 2016, Yagodina 2013b]
- MAO; further papers [Basova 2013b, Basova 2015, Ramesh 2014, Chaudhuri 2013]
- MAO A; Homo sapiens, Bos taurus, Rattus norvegicus, Mus musculus [Ramsay 2002, Edmondson 2004, Geha 2002, Jones 2005, Vintem 2005, Chimenti 2006a, Hubalek 2005, Ou 2006, Bertini 2005, Herraiz 2006, Bortolato 2008, Vishnivetskaya 2007, Cerasa 2008, Binda 2007, Binda 2008, Wu 2009, Dunn 2008, Wang 2009a, Wang 2009b, Edmondson 2009, Wang 2011, Bonaiuto 2013]
- MAO A (isoform); Rattus norvegicus [Wang 2009b]
- MAO B; Homo sapiens, Bos taurus, Ovis aries, Equus caballus, Rattus norvegicus, Mus musculus [Edmondson 2004, Binda 2004a, Geha 2002, Binda 2004b, Binda 2002, Novaroli 2005, Chimenti 2006a, Hubalek 2005, Bertini 2005, Herraiz 2006, Bortolato 2008, Pombo 2008, Binda 2007, Lecht 2007, Binda 2008, Edmondson 2009, Bonaiuto 2013, Dasgupta 2017]
- MAO B (isoform); Homo sapiens [Milczek 2011]
- MAO type B; Homo sapiens [Chen 2007]
- MAO-A; Homo sapiens, Rattus norvegicus, Oryctolagus cuniculus, Macaca fuscata, Mus musculus, Bos taurus, Macaca mulatta, Macaca fascicularis, Macaca radiata, Saimiri sciureus, Callithrix jacchus, Pongo pygmaeus, Saguinus oedipus, Cebus albifrons, Macaca nemestrina, Gorilla gorilla, Mandrillus sphinx, Macaca cyclopis, Macaca sinica, Macaca assamensis, Macaca arctoides, Macaca thibetana, Pan troglodytes, Hylobates lar, Miopithecus talapoin, Trachypithecus francoisi, Colobus guereza, Macaca sylvanus, Macaca silenus, Macaca brunnescens, Macaca hecki, Macaca nigra, Macaca ochreata, Macaca tonkeana, Macaca maura, Sus scrofa, Mesocricetus auratus, Papio sp., Papio anubis [Li 2002, Herraiz 2005, Ucar 2002, Ramonet 2003, Markoglou 2004, Egashira 2003, Guimaraes 2003, Nakagawasai 2004, Dittmann 2004, Ucar 2005, Ochiai 2006, Rimoldi 2005, Chimenti 2006b, Chimenti 2005, Catto 2006, Nilsson 2007, Rodriguez-Revenga 2007, Palaska 2008, Bour 2007, Guillem 2008, Gökhan-Kelekci 2007, Malmberg 2008, Hewton 2007, Dunkel 2008, Zhao 2008]
- MAO-A; further papers [Nilsson 2008, De Luca 2008, Chimenti 2008, Reif 2008, Izumi 2007, Coatrieux 2007, Hong 2008, Herraiz 2007, Olsen 2008, Carotti 2007, Chimenti 2007, La Regina 2007, Jensen 2008, Cruz 2007, Nordquist 2007, Sunal 2007, Wang 2007, Finberg 2007, Speiser 2008, ORourke 2008, Kersting 2007, Sjoeberg 2008, Domschke 2008, Alia-Klein 2008b, Guersoy 2008]

References:
[Li 2002] Li, M.; Hubalek, F.; Newton-Vinson, P.; Edmondson, D.E. High-level expression of human liver monoamine oxidase A in Pichia pastoris: comparison with the enzyme expressed in Saccharomyces cerevisiae (2002), Protein Expr. Purif., 24, 152-162.
[Nandigama 2001] Nandigama, R.K.; Miller, J.R.; Edmondson, D.E. Loss of serotonin oxidation as a component of the altered substrate specificity in the Y444F mutant of recombinant human liver MAO A (2001), Biochemistry, 40, 14839-14846.
[Houslay 1974] Houslay, M.D.; Tipton, K.F. A kinetic evaluation of monoamine oxidase activity in rat liver mitochondrial outer membranes (1974), Biochem. J., 139, 645-652.
[Weyler 1985] Weyler, W.; Salach, J.I. Purification and properties of mitochondrial monoamine oxidase type A from human placenta (1985), J. Biol. Chem., 260, 13199-13207.
[Inagaki 1986] Inagaki, T.; Rao, N.A.; Yagi, K. Modulation by phospholipids of the activity of monoamine oxidase purified from pig liver (1986), J. Biochem., 100, 597-603.
[Balsa 1989] Balsa, M.D.; Gomez, N.; Unzeta, M. Characterization of monoamine oxidase activity present in human granulocytes and lymphocytes (1989), Biochim. Biophys. Acta, 992, 140-144.
[Youdim 1987] Youdim, M.B.H.; Tenne, M. Assay and purification of liver monoamine oxidase (1987), Methods Enzymol., 142, 617-627.
[Gottowik 1993] Gottowik, J.; Cesura, A.M.; Malherbe, P.; Lang, G.; Da Prada, M. Characterization of wild-type and mutant forms of human monoamine oxidase A and B expressed in a mammalian cell line (1993), FEBS Lett., 317, 152-156.
[Herraiz 2005] Herraiz, T.; Chaparro, C. Human monoamine oxidase is inhibited by tobacco smoke: beta-carboline alkaloids act as potent and reversible inhibitors (2005), Biochem. Biophys. Res. Commun., 326, 378-386.
[Ramsay 2002] Ramsay, R.R.; Hunter, D.J. Inhibitors alter the spectrum and redox properties of monoamine oxidase A (2002), Biochim. Biophys. Acta, 1601, 178-184.
[Edmondson 2004] Edmondson, D.E.; Mattevi, A.; Binda, C.; Li, M.; Hubalek, F. Structure and mechanism of monoamine oxidase (2004), Curr. Med. Chem., 11, 1983-1993.
[Ucar 2002] Ucar, G. Substrate specificities of monoamine oxidase isoforms (2002), FABAD J. Pharm. Sci., 27, 149-156.
[Binda 2004a] Binda, C.; Hubalek, F.; Li, M.; Edmondson, D.E.; Mattevi, A. Crystal structure of human monoamine oxidase B, a drug target enzyme monotopically inserted into the mitochondrial outer membrane (2004), FEBS Lett., 564, 225-228.
[Ramonet 2003] Ramonet, D.; Rodriguez, M.; Saura, J.; Lizcano, J.M.; Romera, M.; Unzeta, M.; Finch, C.; Billett, E.; Mahy, N. Localization of monoamine oxidase A and B and semicarbazide-sensitive amine oxidase in human peripheral tissues (2003), Inflammopharmacology, 11, 111-117.
[Geha 2002] Geha, R.M.; Chen, K.; Wouters, J.; Ooms, F.; Shih, J.C. Analysis of conserved active site residues in monoamine oxidase A and B and their three-dimensional molecular modeling (2002), J. Biol. Chem., 277, 17209-17216.
[Markoglou 2004] Markoglou, N.; Hsuesh, R.; Wainer, I.W. Immobilized enzyme reactors based upon the flavoenzymes monoamine oxidase A and B (2004), J. Chromatogr. B, 804, 295-302.
[Binda 2004b] Binda, C.; Hubalek, F.; Li, M.; Herzig, Y.; Sterling, J.; Edmondson, D.E.; Mattevi, A. Crystal structures of monoamine oxidase B in complex with four inhibitors of the N-propargylaminoindan class (2004), J. Med. Chem., 47, 1767-1774.
[Ma 2004b] Ma, J.; Yoshimura, M.; Yamashita, E.; Nakagawa, A.; Ito, A.; Tsukihara, T. Structure of rat monoamine oxidase A and its specific recognitions for substrates and inhibitors (2004), J. Mol. Biol., 338, 103-114.
[Egashira 2003] Egashira, T.; Takayama, F.; Sakai, K. Inhibition by Zn2+ of A-form monoamine oxidase in monkey brain mitochondria (2003), J. Pharm. Sci., 91, 239-245.
[Guimaraes 2003] Guimaraes, J.T.; Vindis, C.; Soares-da-Silva, P.; Parini, A. Differential substrate specificity of monoamine oxidase in the rat heart and renal cortex (2003), Life Sci., 73, 955-967.
[Binda 2002] Binda, C.; Newton-Vinson, P.; Hubalek, F.; Edmondson, D.E.; Mattevi, A. Structure of human monoamine oxidase B, a drug target for the treatment of neurological disorders (2002), Nat. Struct. Biol., 9, 22-26.
[Nakagawasai 2004] Nakagawasai, O.; Arai, Y.; Satoh, S.e.; Satoh, N.; Neda, M.; Hozumi, M.; Oka, R.; Hiraga, H.; Tadano, T. Monoamine oxidase and head-twitch response in mice. Mechanisms of alpha-methylated substrate derivatives (2004), Neurotoxicology, 25, 223-232.
[Dittmann 2004] Dittmann, K.; Riese, U.; Hamburger, M. HPLC-based bioactivity profiling of plant extracts: a kinetic assay for the identification of monoamine oxidase-A inhibitors using human recombinant monoamine oxidase-A (2004), Phytochemistry, 65, 2885-2891.
[Ucar 2005] Ucar, G.; Tas, C.; Tuemer, A. Monoamine oxidase inhibitory activities of the scorpion Mesobuthus gibbosus (Buthidae) venom peptides (2005), Toxicon, 45, 43-52.
[Jones 2005] Jones, T.Z.; Fleming, P.; Eyermann, C.J.; Gravestock, M.B.; Ramsay, R.R. Orientation of oxazolidinones in the active site of monoamine oxidase (2005), Biochem. Pharmacol., 70, 407-416.
[Ochiai 2006] Ochiai, Y.; Itoh, K.; Sakurai, E.; Adachi, M.; Tanaka, Y. Substrate selectivity of monoamine oxidase A, monoamine oxidase B, diamine oxidase, and semicarbazide-sensitive amine oxidase in COS-1 expression systems (2006), Biol. Pharm. Bull., 29, 2362-2366.
[Vintem 2005] Vintem, A.P.; Price, N.T.; Silverman, R.B.; Ramsay, R.R. Mutation of surface cysteine 374 to alanine in monoamine oxidase A alters substrate turnover and inactivation by cyclopropylamines (2005), Bioorg. Med. Chem., 13, 3487-3495.
[Rimoldi 2005] Rimoldi, J.M.; Puppali, S.G.; Isin, E.; Bissel, P.; Khalil, A.; Castagnoli, N. A novel and selective monoamine oxidase B substrate (2005), Bioorg. Med. Chem., 13, 5808-5813.
[Novaroli 2005] Novaroli, L.; Reist, M.; Favre, E.; Carotti, A.; Catto, M.; Carrupt, P.A. Human recombinant monoamine oxidase B as reliable and efficient enzyme source for inhibitor screening (2005), Bioorg. Med. Chem., 13, 6212-6217.
[Chimenti 2006a] Chimenti, F.; Secci, D.; Bolasco, A.; Chimenti, P.; Granese, A.; Carradori, S.; Befani, O.; Turini, P.; Alcaro, S.; Ortuso, F. Synthesis, molecular modeling studies, and selective inhibitory activity against monoamine oxidase of N,N-bis[2-oxo-2H-benzopyran]-3-carboxamides (2006), Bioorg. Med. Chem. Lett., 16, 4135-4140.
[Chimenti 2006b] Chimenti, F.; Bolasco, A.; Manna, F.; Secci, D.; Chimenti, P.; Granese, A.; Befani, O.; Turini, P.; Cirilli, R.; La Torre, F.; Alcaro, S.; Ortuso, F.; Langer, T. Synthesis, biological evaluation and 3D-QSAR of 1,3,5-trisubstituted-4,5-dihydro-(1H)-pyrazole derivatives as potent and highly selective monoamine oxidase A inhibitors (2006), Curr. Med. Chem., 13, 1411-1428.
[Hubalek 2005] Hubalek, F.; Binda, C.; Khalil, A.; Li, M.; Mattevi, A.; Castagnoli, N.; Edmondson, D.E. Demonstration of isoleucine 199 as a structural determinant for the selective inhibition of human monoamine oxidase B by specific reversible inhibitors (2005), J. Biol. Chem., 280, 15761-15766.
[Ou 2006] Ou, X.M.; Chen, K.; Shih, J.C. Glucocorticoid and androgen activation of monoamine oxidase A is regulated differently by R1 and Sp1 (2006), J. Biol. Chem., 281, 21512-21525.
[Bertini 2005] Bertini, V.; Buffoni, F.; Ignesti, G.; Picci, N.; Trombino, S.; Iemma, F.; Alfei, S.; Pocci, M.; Lucchesini, F.; De Munno, A. Alkylamino derivatives of 4-aminomethylpyridine as inhibitors of copper-containing amine oxidases (2005), J. Med. Chem., 48, 664-670.
[Chimenti 2005] Chimenti, F.; Maccioni, E.; Secci, D.; Bolasco, A.; Chimenti, P.; Granese, A.; Befani, O.; Turini, P.; Alcaro, S.; Ortuso, F.; Cirilli, R.; La Torre, F.; Cardia, M.C.; Distinto, S. Synthesis, molecular modeling studies, and selective inhibitory activity against monoamine oxidase of 1-thiocarbamoyl-3,5-diaryl-4,5-dihydro-(1H)-pyrazole derivatives (2005), J. Med. Chem., 48, 7113-7122.
[Catto 2006] Catto, M.; Nicolotti, O.; Leonetti, F.; Carotti, A.; Favia, A.D.; Soto-Otero, R.; Mendez-Alvarez, E.; Carotti, A. Structural insights into monoamine oxidase inhibitory potency and selectivity of 7-substituted coumarins from ligand- and target-based approaches (2006), J. Med. Chem., 49, 4912-4925.
[Herraiz 2006] Herraiz, T.; Chaparro, C. Human monoamine oxidase enzyme inhibition by coffee and beta-carbolines norharman and harman isolated from coffee (2006), Life Sci., 78, 795-802.
[Carpene 2006] Carpene, C.; Daviaud, D.; Boucher, J.; Bour, S.; Visentin, V.; Gres, S.; Duffaut, C.; Fontana, E.; Testar, X.; Saulnier-Blache, J.S.; Valet, P. Short- and long-term insulin-like effects of monoamine oxidases and semicarbazide-sensitive amine oxidase substrates in cultured adipocytes (2006), Metab. Clin. Exp., 55, 1397-1405.
[Nilsson 2007] Nilsson, K.W.; Sjoeberg, R.L.; Wargelius, H.L.; Leppert, J.; Lindstroem, L.; Oreland, L. The monoamine oxidase A (MAO-A) gene, family function and maltreatment as predictors of destructive behaviour during male adolescent alcohol consumption (2007), Addiction, 102, 389-398.
[Bortolato 2008] Bortolato, M.; Chen, K.; Shih, J.C. Monoamine oxidase inactivation: From pathophysiology to therapeutics (2008), Adv. Drug Deliv. Rev., 60, 1527-1533.
[Vishnivetskaya 2007] Vishnivetskaya, G.B.; Skrinskaya, J.A.; Seif, I.; Popova, N.K. Effect of MAO A deficiency on different kinds of aggression and social investigation in mice (2007), Aggress. Behav., 33, 1-6.
[Pombo 2008] Pombo, S.; Levy, P.; Bicho, M.; Ismail, F.; Cardoso, J.M. Neuropsychological function and platelet monoamine oxidase activity levels in type I alcoholic patients (2008), Alcohol Alcohol., 43, 423-430.
[Rodriguez-Revenga 2007] Rodriguez-Revenga, L.; Madrigal, I.; Alkhalidi, L.S.; Armengol, L.; Gonzalez, E.; Badenas, C.; Estivill, X.; Mila, M. Contiguous deletion of the NDP, MAOA, MAOB, and EFHC2 genes in a patient with Norrie disease, severe psychomotor retardation and myoclonic epilepsy (2007), Am. J. Med. Genet. A, 143A, 916-920.
[Gao 2008] Gao, X.; Scott, W.K.; Wang, G.; Mayhew, G.; Li, Y.J.; Vance, J.M.; Martin, E.R. Gene-gene interaction between FGF20 and MAOB in Parkinson disease (2008), Ann. Hum. Genet., 72, 157-162.
[Palaska 2008] Palaska, E.; Aydin, F.; Ucar, G.; Erol, D. Synthesis and monoamine oxidase inhibitory activities of 1-thiocarbamoyl-3,5-diphenyl-4,5-dihydro-1H-pyrazole derivatives (2008), Arch. Pharm., 341, 209-215.
[Bour 2007] Bour, S.; Daviaud, D.; Gres, S.; Lefort, C.; Prevot, D.; Zorzano, A.; Wabitsch, M.; Saulnier-Blache, J.S.; Valet, P.; Carpene, C. Adipogenesis-related increase of semicarbazide-sensitive amine oxidase and monoamine oxidase in human adipocytes (2007), Biochimie, 89, 916-925.
[Guillem 2008] Guillem, K.; Vouillac, C.; Koob, G.F.; Cador, M.; Stinus, L. Monoamine oxidase inhibition dramatically prolongs the duration of nicotine withdrawal-induced place aversion (2008), Biol. Psychiatry, 63, 158-163.
[Gökhan-Kelekci 2007] Gökhan-Kelekci, N.; Yabanoglu, S.; Küepeli, E.; Salgin, U.; Özgen, O.; Ucar, G.; Ye?ilada, E.; Kendi, E.; Yesilada, A.; Bilgin, A.A. A new therapeutic approach in Alzheimer disease: some novel pyrazole derivatives as dual MAO-B inhibitors and antiinflammatory analgesics (2007), Bioorg. Med. Chem., 15, 5775-5786.
[Ke 2008] Ke, S.; Li, Z.; Qian, X. 1,3,4-Oxadiazole-3(2H)-carboxamide derivatives as potential novel class of monoamine oxidase (MAO) inhibitors: synthesis, evaluation, and role of urea moiety (2008), Bioorg. Med. Chem., 16, 7565-7572.
[Malmberg 2008] Malmberg, K.; Wargelius, H.L.; Lichtenstein, P.; Oreland, L.; Larsson, J.O. ADHD and disruptive behavior scores - associations with MAO-A and 5-HTT genes and with platelet MAO-B activity in adolescents (2008), BMC Psychiatry, 8, 28.
[Cerasa 2008] Cerasa, A.; Gioia, M.C.; Fera, F.; Passamonti, L.; Liguori, M.; Lanza, P.; Muglia, M.; Magariello, A.; Quattrone, A. Ventro-lateral prefrontal activity during working memory is modulated by MAO A genetic variation (2008), Brain Res., 1201, 114-121.
[Bailey 2007] Bailey, K.R.; Ellis, A.J.; Reiss, R.; Snape, T.J.; Turner, N.J. A template-based mnemonic for monoamine oxidase (MAO-N) catalyzed reactions and its application to the chemo-enzymatic deracemisation of the alkaloid (+/-)-crispine A (2007), Chem. Commun. (Camb. ), 2007, 3640-3642.
[Hewton 2007] Hewton, R.; Salem, A.; Irvine, R.J. Potentiation of 3,4-methylenedioxymethamphetamine-induced 5-HT release in the rat substantia nigra by clorgyline, a monoamine oxidase A inhibitor (2007), Clin. Exp. Pharmacol. Physiol., 34, 1051-1057.
[Chen 2007] Chen, J.J.; Swope, D.M.; Dashtipour, K. Comprehensive review of rasagiline, a second-generation monoamine oxidase inhibitor, for the treatment of Parkinsons disease (2007), Clin. Ther., 29, 1825-1849.
[Dunkel 2008] Dunkel, P.; Gelain, A.; Barlocco, D.; Haider, N.; Gyires, K.; Sperlagh, B.; Magyar, K.; Maccioni, E.; Fadda, A.; Matyus, P. Semicarbazide-sensitive amine oxidase/vascular adhesion protein 1: recent developments concerning substrates and inhibitors of a promising therapeutic target (2008), Curr. Med. Chem., 15, 1827-1839.
[Zhao 2008] Zhao, H.; Nolley, R.; Chen, Z.; Reese, S.W.; Peehl, D.M. Inhibition of monoamine oxidase A promotes secretory differentiation in basal prostatic epithelial cells (2008), Differentiation, 76, 820-830.
[Nilsson 2008] Nilsson, K.W.; Wargelius, H.L.; Sjoeberg, R.L.; Leppert, J.; Oreland, L. The MAO-A gene, platelet MAO-B activity and psychosocial environment in adolescent female alcohol-related problem behaviour (2008), Drug Alcohol Depend., 93, 51-62.
[De Luca 2008] De Luca, V.; Tharmaligam, S.; Strauss, J.; Kennedy, J.L. 5-ht2c receptor and mao-a interaction analysis: no association with suicidal behaviour in bipolar patients (2008), Eur. Arch. Psychiatry Clin. Neurosci., 258, 428-433.
[Chimenti 2008] Chimenti, F.; Fioravanti, R.; Bolasco, A.; Manna, F.; Chimenti, P.; Secci, D.; Rossi, F.; Turini, P.; Ortuso, F.; Alcaro, S.; Cardia, M.C. Synthesis, molecular modeling studies and selective inhibitory activity against MAO of N1-propanoyl-3,5-diphenyl-4,5-dihydro-(1H)-pyrazole derivatives (2008), Eur. J. Med. Chem., 43, 2262-2267.
[Reif 2008] Reif, A.; Scarpini, E.; Venturelli, E.; Toepner, T.; Fenoglio, C.; Lesch, K.P.; Galimberti, D. The functional MAOA-uVNTR promoter polymorphism in patients with frontotemporal dementia (2008), Eur. J. Neurol., 15, 637-639.
[Izumi 2007] Izumi, T.; Iwamoto, N.; Kitaichi, Y.; Kato, A.; Inoue, T.; Koyama, T. Effects of co-administration of antidepressants and monoamine oxidase inhibitors on 5-HT-related behavior in rats (2007), Eur. J. Pharmacol., 565, 105-112.
[Coatrieux 2007] Coatrieux, C.; Sanson, M.; Negre-Salvayre, A.; Parini, A.; Hannun, Y.; Itohara, S.; Salvayre, R.; Auge, N. MAO-A-induced mitogenic signaling is mediated by reactive oxygen species, MMP-2, and the sphingolipid pathway (2007), Free Radic. Biol. Med., 43, 80-89.
[Hong 2008] Hong, K.W.; Hayasaka, I.; Murayama, Y.; Ito, S.; Inoue-Murayama, M. Comparative analysis of monoamine oxidase intronic polymorphisms in primates (2008), Gene, 418, 9-14.
[Akkermann 2008] Akkermann, K.; Paaver, M.; Nordquist, N.; Oreland, L.; Harro, J. Association of 5-HTT gene polymorphism, platelet MAO activity, and drive for thinness in a population-based sample of adolescent girls (2008), Int. J. Eat. Disord., 41, 399-404.
[Herraiz 2007] Herraiz, T. Identification and occurrence of beta-carboline alkaloids in raisins and inhibition of monoamine oxidase (MAO) (2007), J. Agric. Food Chem., 55, 8534-8540.
[Olsen 2008] Olsen, H.T.; Stafford, G.I.; van Staden, J.; Christensen, S.B.; Jaeger, A.K. Isolation of the MAO-inhibitor naringenin from Mentha aquatica L (2008), J. Ethnopharmacol., 117, 500-502.
[Leonetti 2007] Leonetti, F.; Capaldi, C.; Pisani, L.; Nicolotti, O.; Muncipinto, G.; Stefanachi, A.; Cellamare, S.; Caccia, C.; Carotti, A. Solid-phase synthesis and insights into structure-activity relationships of safinamide analogues as potent and selective inhibitors of type B monoamine oxidase (2007), J. Med. Chem., 50, 4909-4916.
[Carotti 2007] Carotti, A.; Catto, M.; Leonetti, F.; Campagna, F.; Soto-Otero, R.; Mendez-Alvarez, E.; Thull, U.; Testa, B.; Altomare, C. Synthesis and monoamine oxidase inhibitory activity of new pyridazine-, pyrimidine- and 1,2,4-triazine-containing tricyclic derivatives (2007), J. Med. Chem., 50, 5364-5371.
[Binda 2007] Binda, C.; Wang, J.; Pisani, L.; Caccia, C.; Carotti, A.; Salvati, P.; Edmondson, D.E.; Mattevi, A. Structures of human monoamine oxidase B complexes with selective noncovalent inhibitors: safinamide and coumarin analogs (2007), J. Med. Chem., 50, 5848-5852.
[Chimenti 2007] Chimenti, F.; Maccioni, E.; Secci, D.; Bolasco, A.; Chimenti, P.; Granese, A.; Befani, O.; Turini, P.; Alcaro, S.; Ortuso, F.; Cardia, M.C.; Distinto, S. Selective inhibitory activity against MAO and molecular modeling studies of 2-thiazolylhydrazone derivatives (2007), J. Med. Chem., 50, 707-712.
[La Regina 2007] La Regina, G.; Silvestri, R.; Artico, M.; Lavecchia, A.; Novellino, E.; Befani, O.; Turini, P.; Agostinelli, E. New pyrrole inhibitors of monoamine oxidase: synthesis, biological evaluation, and structural determinants of MAO-A and MAO-B selectivity (2007), J. Med. Chem., 50, 922-931.
[Jensen 2008] Jensen, S.B.; Di Santo, R.; Olsen, A.K.; Pedersen, K.; Costi, R.; Cirilli, R.; Cumming, P. Synthesis and cerebral uptake of 1-(1-[(11)C]methyl-1H-pyrrol-2-yl)-2-phenyl-2-(1-pyrrolidinyl)ethanone, a novel tracer for positron emission tomography studies of monoamine oxidase type A (2008), J. Med. Chem., 51, 1617-1622.
[Cruz 2007] Cruz, F.; Edmondson, D.E. Kinetic properties of recombinant MAO-A on incorporation into phospholipid nanodisks (2007), J. Neural Transm., 114, 699-702.
[Nordquist 2007] Nordquist, N.; Oreland, L. Monoallelic expression of MAO-A in skin fibroblasts (2007), J. Neural Transm., 114, 713-716.
[Sunal 2007] Sunal, S.G.; Yabanoglu, S.; Yesilada, A.; Ucar, G. Monoamine oxidase inhibitory activities of novel 3,4-dihydroquinolin-(1H)-2-one derivatives (2007), J. Neural Transm., 114, 717-719.
[Wang 2007] Wang, J.; Edmondson, D.E. Do monomeric vs dimeric forms of MAO-A make a difference? A direct comparison of the catalytic properties of rat and human MAO-As (2007), J. Neural Transm., 114, 721-724.
[Finberg 2007] Finberg, J.P.; Sader-Mazbar, O. Modification of L-DOPA pharmacological activity by MAO inhibitors (2007), J. Neural Transm., 114, 801-805.
[Speiser 2008] Speiser, Z.; Fine, T.; Litinetsky, L.; Eliash, S.; Blaugrund, E.; Cohen, S. Differential behavioral syndrome evoked in the rats after multiple doses of SSRI fluoxetine with selective MAO inhibitors rasagiline or selegiline (2008), J. Neural Transm., 115, 107-116.
[ORourke 2008] ORourke, A.M.; Wang, E.Y.; Miller, A.; Podar, E.M.; Scheyhing, K.; Huang, L.; Kessler, C.; Gao, H.; Ton-Nu, H.T.; Macdonald, M.T.; Jones, D.S.; Linnik, M.D. Anti-inflammatory effects of LJP 1586 [Z-3-fluoro-2-(4-methoxybenzyl)allylamine hydrochloride], an amine-based inhibitor of semicarbazide-sensitive amine oxidase activity (2008), J. Pharmacol. Exp. Ther., 324, 867-875.
[Baler 2008] Baler, R.D.; Volkow, N.D.; Fowler, J.S.; Benveniste, H. Is fetal brain monoamine oxidase inhibition the missing link between maternal smoking and conduct disorders? (2008), J. Psychiatry Neurosci., 33, 187-195.
[MacKenzie 2008a] MacKenzie, E.M.; Grant, S.L.; Baker, G.B.; Wood, P.L. Phenelzine causes an increase in brain ornithine that is prevented by prior monoamine oxidase inhibition (2008), Neurochem. Res., 33, 430-436.
[Kersting 2007] Kersting, A.; Kroker, K.; Horstmann, J.; Baune, B.T.; Hohoff, C.; Mortensen, L.S.; Neumann, L.C.; Arolt, V.; Domschke, K. Association of MAO-A variant with complicated grief in major depression (2007), Neuropsychobiology, 56, 191-196.
[Sjoeberg 2008] Sjoeberg, R.L.; Ducci, F.; Barr, C.S.; Newman, T.K.; Dellosso, L.; Virkkunen, M.; Goldman, D. A non-additive interaction of a functional MAO-A VNTR and testosterone predicts antisocial behavior (2008), Neuropsychopharmacology, 33, 425-430.
[Carpene 2007] Carpene, C.; Iffiu-Soltesz, Z.; Bour, S.; Prevot, D.; Valet, P. Reduction of fat deposition by combined inhibition of monoamine oxidases and semicarbazide-sensitive amine oxidases in obese Zucker rats (2007), Pharmacol. Res., 56, 522-530.
[Carpene 2008] Carpene, C.; Abello, V.; Iffiu-Soltesz, Z.; Mercier, N.; Feve, B.; Valet, P. Limitation of adipose tissue enlargement in rats chronically treated with semicarbazide-sensitive amine oxidase and monoamine oxidase inhibitors (2008), Pharmacol. Res., 57, 426-434.
[Frazzetto 2007] Frazzetto, G.; Di Lorenzo, G.; Carola, V.; Proietti, L.; Sokolowska, E.; Siracusano, A.; Gross, C.; Troisi, A. Early trauma and increased risk for physical aggression during adulthood: the moderating role of MAOA genotype (2007), PLoS ONE, 2, e486.
[Muck-Seler 2008] Muck-Seler, D.; Sagud, M.; Mustapic, M.; Nedic, G.; Babic, A.; Mihaljevic Peles, A.; Jakovljevic, M.; Pivac, N. The effect of lamotrigine on platelet monoamine oxidase type B activity in patients with bipolar depression (2008), Prog. Neuropsychopharmacol. Biol. Psychiatry, 32, 1195-1198.
[Domschke 2008] Domschke, K.; Hohoff, C.; Mortensen, L.S.; Roehrs, T.; Deckert, J.; Arolt, V.; Baune, B.T. Monoamine oxidase A variant influences antidepressant treatment response in female patients with Major Depression (2008), Prog. Neuropsychopharmacol. Biol. Psychiatry, 32, 224-228.
[Alia-Klein 2008b] Alia-Klein, N.; Kriplani, A.; Pradhan, K.; Ma, J.Y.; Logan, J.; Williams, B.; Craig, I.W.; Telang, F.; Tomasi, D.; Goldstein, R.Z.; Wang, G.J.; Volkow, N.D.; Fowler, J.S. The MAO-A genotype does not modulate resting brain metabolism in adults (2008), Psychiatry Res., 164, 73-76.
[Franke 2007] Franke, R.M.; Belluzzi, J.D.; Leslie, F.M. Gestational exposure to nicotine and monoamine oxidase inhibitors influences cocaine-induced locomotion in adolescent rats (2007), Psychopharmacology, 195, 117-124.
[Guersoy 2008] Guersoy, S.; Erdal, E.; Sezgin, M.; Barlas, I.O.; Aydeniz, A.; Alasehirli, B.; Sahin, G. Which genotype of MAO gene that the patients have are likely to be most susceptible to the symptoms of fibromyalgia? (2008), Rheumatol. Int., 28, 307-311.
[Lecht 2007] Lecht, S.; Haroutiunian, S.; Hoffman, A.; Lazarovici, P. Rasagiline - a novel MAO B inhibitor in Parkinsons disease therapy (2007), Ther. Clin. Risk Manag., 3, 467-474.
[Binda 2008] Binda, C.; Wang, J.; Li, M.; Hubalek, F.; Mattevi, A.; Edmondson, D.E. Structural and mechanistic studies of arylalkylhydrazine inhibition of human monoamine oxidases A and B (2008), Biochemistry, 47, 5616-5625.
[Senatori 2009] Senatori, O.; Setini, A.; Scirocco, A.; Nicotra, A. Effect of short-time exposures to nickel and lead on brain monoamine oxidase from Danio rerio and Poecilia reticulata (2009), Environ. Toxicol., 24, 309-313.
[Wu 2009] Wu, J.B.; Chen, K.; Li, Y.; Lau, Y.F.; Shih, J.C. Regulation of monoamine oxidase A by the SRY gene on the Y chromosome (2009), FASEB J., 23, 4029-4038.
[Dunn 2008] Dunn, R.V.; Marshall, K.R.; Munro, A.W.; Scrutton, N.S. The pH dependence of kinetic isotope effects in monoamine oxidase A indicates stabilization of the neutral amine in the enzyme-substrate complex (2008), FEBS J., 275, 3850-3858.
[Wang 2009a] Wang, J.; Harris, J.; Mousseau, D.D.; Edmondson, D.E. Mutagenic probes of the role of Ser209 on the cavity shaping loop of human monoamine oxidase A (2009), FEBS J., 276, 4569-4581.
[Sallinen 2009] Sallinen, V.; Sundvik, M.; Reenilae, I.; Peitsaro, N.; Khrustalyov, D.; Anichtchik, O.; Toleikyte, G.; Kaslin, J.; Panula, P. Hyperserotonergic phenotype after monoamine oxidase inhibition in larval zebrafish (2009), J. Neurochem., 109, 403-415.
[Wang 2009b] Wang, J.; Edmondson, D.E. High-level expression and purification of rat monoamine oxidase A (MAO A) in Pichia pastoris: comparison with human MAO A (2009), Protein Expr. Purif., 70, 211-217.
[Iagodina 2008] Iagodina, O. Comparative study of catalytic properties of mink and rat liver monoamine oxidase (2008), Zh. Evol. Biokhim. Fiziol., 44, 570-576.
[Edmondson 2009] Edmondson, D.E.; Binda, C.; Wang, J.; Upadhyay, A.K.; Mattevi, A. Molecular and mechanistic properties of the membrane-bound mitochondrial monoamine oxidases (2009), Biochemistry, 48, 4220-4230.
[Sugimoto 2010] Sugimoto, H.; Taguchi, Y.D.; Shibata, K.; Kinemuchi, H. Molecular characteristics of a single and novel form of carp (Cyprinus carpio) monoamine oxidase (2010), Comp. Biochem. Physiol. B, 155, 266-271.
[Yagodina 2009] Yagodina, O. Enzymological characteristic of monoamine oxidase from the visual ganglia of the Pacific squid Todarodes pacificus (2009), Dokl. Biochem. Biophys., 428, 284-287.
[Ke 2009] Ke, S.; Qian, X.; Liu, F.; Wang, N.; Yang, Q.; Li, Z. Novel 4H-1,3,4-oxadiazin-5(6H)-ones with hydrophobic and long alkyl chains: design, synthesis, and bioactive diversity on inhibition of monoamine oxidase, chitin biosynthesis and tumor cell (2009), Eur. J. Med. Chem., 44, 2113-2121.
[Prins 2010] Prins, L.H.; Petzer, J.P.; Malan, S.F. Inhibition of monoamine oxidase by indole and benzofuran derivatives (2010), Eur. J. Med. Chem., 45, 4458-4466.
[Herraiz 2010] Herraiz, T.; Gonzalez, D.; Ancin-Azpilicueta, C.; Aran, V.J.; Guillen, H. beta-Carboline alkaloids in Peganum harmala and inhibition of human monoamine oxidase (MAO) (2010), Food Chem. Toxicol., 48, 839-845.
[BRENDA reference 712076] BRENDA reference 712076 
[Zhang 2012] Zhang, Y.; Livingstone, J.; Hirasawa, E. Purification and characterisation of monoamine oxidase from Avena sativa (2012), Acta Physiol. Plant., 34, 1411-1419.
[Wang 2011] Wang, J.; Edmondson, D.E. 2H kinetic isotope effects and pH dependence of catalysis as mechanistic probes of rat monoamine oxidase A: comparisons with the human enzyme (2011), Biochemistry, 50, 7710-7717.
[Cui 2013] Cui, Z.; Zhang, Y.; Inoue, H.; Yogo, S.; Hirasawa, E. Purification and molecular analysis of a monoamine oxidase isolated from Narcissus tazetta (2013), Biosci. Biotechnol. Biochem., 77, 1728-1733.
[Aldeco 2011] Aldeco, M.; Arslan, B.K.; Edmondson, D.E. Catalytic and inhibitor binding properties of zebrafish monoamine oxidase (zMAO): comparisons with human MAO A and MAO B (2011), Comp. Biochem. Physiol. B, 159, 78-83.
[Milczek 2011] Milczek, E.M.; Binda, C.; Rovida, S.; Mattevi, A.; Edmondson, D.E. The gating residues Ile199 and Tyr326 in human monoamine oxidase B function in substrate and inhibitor recognition (2011), FEBS J., 278, 4860-4869.
[Yagodina 2010] Yagodina, O.; Basova, I. Comparative enzymological study of catalytic properties of liver monoamine oxidases in frogs (2010), J. Evol. Biochem. Physiol., 46, 350-356.
[Basova 2011] Basova, I.; Yagodina, O. Catalytic characteristics of monoamine oxidase of whitefish Coregonus lavaretus ludoga (2011), J. Evol. Biochem. Physiol., 47, 321-327.
[Basova 2013a] Basova, I.; Yagodina, O. Reactivity of liver monoamine oxidase in the seal Phoca hispida ladogensis (2013), J. Evol. Biochem. Physiol., 49, 138-144.
[Yagodina 2013a] Yagodina, O.; Basova, I. Liver monoamine oxidase activity of the lamprey Lampetra fluviatilis. The substrate-inhibitor specificity (2013), J. Evol. Biochem. Physiol., 49, 53-58.
[Pisani 2013] Pisani, L.; Barletta, M.; Soto-Otero, R.; Nicolotti, O.; Mendez-Alvarez, E.; Catto, M.; Introcaso, A.; Stefanachi, A.; Cellamare, S.; Altomare, C.; Carotti, A. Discovery, biological evaluation, and structure-activity and -selectivity relationships of 6'-substituted (E)-2-(benzofuran-3(2H)-ylidene)-N-methylacetamides, a novel class of potent and selective monoamine oxidase inhibitors (2013), J. Med. Chem., 56, 2651-2664.
[Sergutina 2016] Sergutina, A.V.; Rakhmanova, V.I. Differences in monoamine oxidase activity in the brain of Wistar and August rats with high and low locomotor activity a cytochemical study (2016), Bull. Exp. Biol. Med., 161, 211-214 .
[Bonaiuto 2013] Bonaiuto, E.; Milelli, A.; Cozza, G.; Tumiatti, V.; Marchetti, C.; Agostinelli, E.; Fimognari, C.; Hrelia, P.; Minarini, A.; Di Paolo, M.L. Novel polyamine analogues from substrates towards potential inhibitors of monoamine oxidases (2013), Eur. J. Med. Chem., 70, 88-101 .
[Dasgupta 2017] Dasgupta, S.; Mukherjee, S.; Mukhopadhyay, B.P.; Banerjee, A.; Mishra, D.K. Recognition dynamics of dopamine to human monoamine oxidase B role of Leu171/Gln206 and conserved water molecules in the active site cavity (2017), J. Biomol. Struct. Dyn., 24, 1-24 .
[Yagodina 2013b] Yagodina, O.; Basova, I. Comparative enzymologic study of catalytical properties of liver monoamine oxidases of sturgeon fish (2013), J. Evol. Biochem. Physiol., 49, 300-308 .
[Basova 2013b] Basova, I.; Yagodina, O. Enzymologic characteristics of monoamine oxidase from liver of the skipjack tuna Katsuwonus pelamis (2013), J. Evol. Biochem. Physiol., 49, 562-569 .
[Basova 2015] Basova, I.; Basova, N.; Yagodina, O. Catalytic properties of liver monoamine oxidase in the chum salmon Oncorhynchus keta (2015), J. Evol. Biochem. Physiol., 51, 370-377 .
[Ramesh 2014] Ramesh, H.; Woodley, J. Process characterization of a monoamine oxidase (2014), J. Mol. Catal. B, 106, 124-131 .
[Chaudhuri 2013] Chaudhuri, A.D.; Yelamanchili, S.V.; Fox, H.S. MicroRNA-142 reduces monoamine oxidase A expression and activity in neuronal cells by downregulating SIRT1 (2013), PLoS ONE, 8, e79579 .
[Herter 2018] Herter, S.; Medina, F.; Wagschal, S.; Benhaaim, C.; Leipold, F.; Turner, N. Mapping the substrate scope of monoamine oxidase (MAO-N) as a synthetic tool for the enantioselective synthesis of chiral amines (2018), Bioorg. Med. Chem., 26, 1338-1346 .
[Li 2017] Li, G.; Yao, P.; Gong, R.; Li, J.; Liu, P.; Lonsdale, R.; Wu, Q.; Lin, J.; Zhu, D.; Reetz, M. Simultaneous engineering of an enzymes entrance tunnel and active site The case of monoamine oxidase MAO-N (2017), Chem. Sci., 8, 4093-4099 .